MNXR178110: ARCBTRANS-RXN.c

Reaction: PHOSPHO-ARCB-ASP (MNXM680507) = PHOSPHO-ARCB-HIS (MNXM680508)
Not balanced or not checked.

The same reaction in each source database:
- ModelSEED rxn27714 (ARCBTRANS-RXN.c): PHOSPHO-ARCB-HIS = PHOSPHO-ARCB-ASP
